Relations of Homo sapiens KRT86 in Comparative Toxicogenomics Database, through Pathway Commons
Gene-to-gene relations here were derived automatically, often by joining two papers through a shared chemical. They need not mean that one gene acts on the other.

KRT86 has its expression controlled by ESR2.
KRT86 is affected by 17beta-estradiol [PMID 20404318, 25321415]; 5-fluorouracil [PMID 15352031]; BKM120 [PMID 36139627]; N(alpha)-methyl-L-tryptophan [PMID 31054353]; aflatoxin B1 [PMID 27153756]; all-trans-retinoic acid [PMID 23724009]; benzo[a]pyrene [PMID 27901495]; cisplatin [PMID 27392435]; cyclosporin A [PMID 25562108, 27989131]; hydrogen peroxide [PMID 18951874]; paracetamol [PMID 22230336, 26690555]; progesterone [PMID 21540246]; propanal [PMID 26079696]; silicon dioxide [PMID 25895662]; sotorasib [PMID 36139627]; sulforaphane [PMID 31838189]; tamoxifen [PMID 15590111]; temozolomide [PMID 31758290]; trametinib [PMID 36139627]; vanadyl sulfate [PMID 16330358].